# Transferred to 1.2.5.2
EC 1.2.99.3
Class: Oxidoreductases > Acting on the aldehyde or oxo group of donors > With unknown physiological acceptors

Comment
Transferred entry: aldehyde dehydrogenase (pyrroloquinoline-quinone). Now EC 1.2.5.2, aldehyde dehydrogenase (quinone)

History
EC 1.2.99.3 created 1983, modified 1989, deleted 2015
